TCF3: innate immunity interactions
Curated in InnateDB. Organism: Homo sapiens.

- CIITA interacts with TCF3 (physical association; CIITA dna). chromatin immunoprecipitation assays, lymphocyte, Burkitt lymphoma cell line, PMID 15242870
- TCF3 interacts with MYC (physical association; MYC dna). chromatin immunoprecipitation assay, epithelial cell, colorectal cancer cell line, PMID 25659031
- TCF3 interacts with NR3C1 (physical association; TCF3 rna). anti bait coimmunoprecipitation, epithelial cell, bronchial epithelial cell line, PMID 21148795
- TCF3 physically interacts with AR (physical interaction; TCF3 as Transcription factor). coimmunoprecipitation, epithelial cell, prostate cancer cell line, PMID 17011549